naringenin chalcone biosynthetic gene cluster (FunBGCs FBGC00530)

Organism: Discosia sp. batta1
Core enzymes: NRPS-PKS

Genes, in cluster order
- diapA (BDT38907.1): nonribosomal peptide synthetase-polyketide synthase DiapA

References: PMID 36762727, doi:10.1021/acs.jnatprod.2c01027